Curated chemical-gene interactions, Comparative Toxicogenomics Database
Organism: Macaca

Interactions in context:
- the compound inhibits the reaction [Estradiol results in increased expression of PRL protein] (PMID 3346359)
- the compound inhibits the reaction [Progesterone results in increased expression of PRL protein] (PMID 3346359)

Compound: Clomiphene (MeSH D002996)
